MNXR203715: reaction in the MetaNetX namespace

Reaction: diphosphate + L-valinal + NADP(+) + AMP = L-valine + H(+) + ATP + NADPH
Mass and charge balanced.
Compounds:
- diphosphate (MNXM11; chebi:33019), HO7P2, charge -3, SMILES [H]OP(=O)([O-])OP(=O)([O-])[O-]
- L-valinal (MNXM1412579; chebi:233077), C5H12NO, charge 1, SMILES CC(C)[C@H]([NH3+])C=O
- NADP(+) (MNXM5; chebi:58349), C21H25N7O17P3, charge -3, SMILES NC(=O)C1=CC=C[N+]([C@@H]2O[C@H](COP(=O)([O-])OP(=O)([O-])OC[C@H]3O[C@@H](N4C=NC5=C4N=CN=C5N)[C@H](OP(=O)([O-])[O-])[C@@H]3O)[C@@H](O)[C@H]2O)=C1
- AMP (MNXM728294; chebi:456215), C10H12N5O7P, charge -2, SMILES NC1=NC=NC2=C1N=CN2[C@@H]1O[C@H](COP(=O)([O-])[O-])[C@@H](O)[C@H]1O
- L-valine (MNXM199; chebi:57762), C5H11NO2, charge 0, SMILES CC(C)[C@H]([NH3+])C(=O)[O-]
- H(+) (MNXM1; mnx:PROTON), H, charge 1, SMILES [H+]
- ATP (MNXM3; chebi:30616), C10H12N5O13P3, charge -4, SMILES NC1=NC=NC2=C1N=CN2[C@@H]1O[C@H](COP(=O)([O-])OP(=O)([O-])OP(=O)([O-])[O-])[C@@H](O)[C@H]1O
- NADPH (MNXM738702; chebi:57783), C21H26N7O17P3, charge -4, SMILES NC(=O)C1=CN([C@@H]2O[C@H](COP(=O)([O-])OP(=O)([O-])OC[C@H]3O[C@@H](N4C=NC5=C4N=CN=C5N)[C@H](OP(=O)([O-])[O-])[C@@H]3O)[C@@H](O)[C@H]2O)C=CC1

The same reaction in each source database:
- Rhea 83455: L-valine + NADPH + ATP + H(+) = L-valinal + AMP + diphosphate + NADP(+)
